MNXR179211: phospholipase B (phosphatidylcholine), yeast-specific (extracellular)

Reaction: 4 decanoate (MNXM1043) + 54 hexadecanoate (MNXM108) + 100 sn-glycerol 3-phosphocholine (MNXM1369256) + 10 octadecanoate (MNXM236) + 20 tetradecanoate (MNXM314) + 12 dodecanoate (MNXM402) + 48 octadecenoate (MNXM65309) + 18 octadecynoic acid (MNXM65318) + 34 hexadecenoate (MNXM900) = Lecithin (MNXM1107699) + 200 H2O (WATER)
Not balanced or not checked.
Compounds:
- decanoate (MNXM1043; chebi:27689), C10H19O2, charge -1, SMILES CCCCCCCCCC(=O)[O-]
- hexadecanoate (MNXM108; chebi:7896), C16H31O2, charge -1, SMILES CCCCCCCCCCCCCCCC(=O)[O-]
- sn-glycerol 3-phosphocholine (MNXM1369256; chebi:16870), C8H20NO6P, charge 0, SMILES C[N+](C)(C)CCOP(=O)([O-])OC[C@H](O)CO
- octadecanoate (MNXM236; chebi:25629), C18H35O2, charge -1, SMILES CCCCCCCCCCCCCCCCCC(=O)[O-]
- tetradecanoate (MNXM314; chebi:30807), C14H27O2, charge -1, SMILES CCCCCCCCCCCCCC(=O)[O-]
- dodecanoate (MNXM402; chebi:18262), C12H23O2, charge -1, SMILES CCCCCCCCCCCC(=O)[O-]
- octadecenoate (MNXM65309; chebi:78049), CO2*, charge -1, SMILES [*]C(=O)[O-]
- octadecynoic acid (MNXM65318; chebi:36034)
- hexadecenoate (MNXM900; seedM:cpd15237)
- Lecithin (MNXM1107699; seedM:cpd11624), C10H18NO8P*2, charge 0, SMILES [*]C(=O)OCC(COP(=O)([O-])OCC[N+](C)(C)C)OC([*])=O
- H2O (WATER; mnx:WATER), H2O, charge 0, SMILES [H]O[H]

The same reaction in each source database:
- ModelSEED rxn30421 (phospholipase B (phosphatidylcholine), yeast-specific (extracellular); PLBPC_SCe; phospholipase B (phosphatidylcholine), yeast-specific): H2O + 0.005 Lecithin = H+ + 0.27 Palmitate + 0.5 Glycerophosphocholine + 0.05 ocdca + 0.02 Decanoate + 0.06 ddca + 0.1 Myristic acid + 0.17 hexadecenoate + 0.24 octadecenoate + 0.09 octadecynoate
